One subsystem of Zymomonas mobilis ZM4 (BioModels BIOMD0000001088), a genome-scale metabolic model of Zymomonas mobilis: 1 reaction and 3 genes.
The model assigns no subsystems; reactions are grouped by the KEGG pathway of their KEGG reaction, so a group may be only a fragment of its pathway.

reaction | equation | compartment | EC | gene rule | PMID
acid phosphatase or alkaline phosphatase | H2O;Water + 4-Nitrophenyl phosphate => Orthophosphate; Phosphate; Phosphoric acid; Orthophosphoric acid + H+;Hydron + 4-Nitrophenol; p-Nitrophenol; PNP; Niphen; 4-Hydroxynitrobenzene | cytoplasm | 3.1.3.2, 3.1.3.1 | P14924 or Q5NRG9 or Q5NNZ8 | -

Subsystem: Aminobenzoate degradation